A mathematical model (Encephalitozoon cuniculi)

Compartments: cytosol (size 1) GO:0005737

Species
- 5-Methyl-3-oxo-4-hexenoyl-CoA [cytosol]: symbol C16471
- 5-Methylhex-4-enoyl-CoA [cytosol]: symbol C16470
- Ubiquinol [cytosol]: symbol C00390
- 5')ppPur-mRNA [cytosol]: symbol C02100
- 3-Sulfinylpyruvate [cytosol]: symbol C05527
- L-Proline [cytosol]: symbol C00148
- 3',5'-Cyclic GMP [cytosol]: symbol C00942
- 7-Hydroxy-6-methyl-8-ribityl lumazine [cytosol]: symbol C05995
- tRNA(Cys) [cytosol]: symbol C01639
- Cathenamine [cytosol]: symbol C11680
- L-Methionyl-tRNA [cytosol]: symbol C02430
- Acetyl adenylate [cytosol]: symbol C05993
- 2-Amino-3-oxo-4-phosphonooxybutyrate [cytosol]: symbol C07335
- 5-Aminolevulinate [cytosol]: symbol C00430
- 5-Aminopentanoate [cytosol]: symbol C00431
- di-trans,poly-cis-Decaprenyl diphosphate [cytosol]: symbol C04509
- 10-OPDA [cytosol]: symbol C16325
- 9,10-EOT [cytosol]: symbol C16324
- Hydroxymethylbilane [cytosol]: symbol C01024
- p-Benzenediol [cytosol]: symbol C00530
- Dopaquinone [cytosol]: symbol C00822
- Sphingosine 1-phosphate [cytosol]: symbol C06124
- 2-Pyrroline-2-carboxyl-[pcp] [cytosol]: symbol C12482
- Pyrrole-2-carboxyl-[pcp] [cytosol]: symbol C12483
- 4-Methylthio-2-oxobutanoic acid [cytosol]: symbol C01180
- Dihydrosanguinarine [cytosol]: symbol C05191
- Nicotinate D-ribonucleotide [cytosol]: symbol C01185
- Enzyme]-S-sulfanylcysteine [cytosol]: symbol C15812
- Enzyme]-cysteine [cytosol]: symbol C15811
- A00001 [cytosol]: symbol A00001
- 3-Methyl-1-(2,4,6-trihydroxyphenyl)butan-1-one [cytosol]: symbol C07350
- Urobilin [cytosol]: symbol C05794
- D-Urobilin [cytosol]: symbol C05795
- I-Urobilinogen [cytosol]: symbol C05790
- D-Urobilinogen [cytosol]: symbol C05791
- L-Urobilin [cytosol]: symbol C05793
- D-Sorbitol [cytosol]: symbol C00794
- Coumarin [cytosol]: symbol C05851
- Creatinine [cytosol]: symbol C00791
- R'C(R)SH [cytosol]: symbol C01525
- sn-glycero-3-Phosphoethanolamine [cytosol]: symbol C01233
- Acyl phosphate [cytosol]: symbol C02133
- Adenylyl sulfate [cytosol]: symbol C00224
- p-Coumaroyl-CoA [cytosol]: symbol C00223
- D-Glucono-1,5-lactone 6-phosphate [cytosol]: symbol C01236
- beta-D-Glucose [cytosol]: symbol C00221
- L-Arginine [cytosol]: symbol C00062
- 2-Phenylacetamide [cytosol]: symbol C02505
- Acyl-carrier protein [cytosol]: symbol C00229
- Sphingomyelin [cytosol]: symbol C00550
- 4-Hydroxylamino-2,6-dinitrotoluene [cytosol]: symbol C16392
- 11-cis-Retinol [cytosol]: symbol C00899
- ROH [cytosol]: symbol C01335
- cis-2-Hydroxycinnamate [cytosol]: symbol C05838
- dTMP [cytosol]: symbol C00364
- dUMP [cytosol]: symbol C00365
- dGMP [cytosol]: symbol C00362
- dTDP [cytosol]: symbol C00363
- Orthophosphate [cytosol]: symbol C00009
- ADP [cytosol]: symbol C00008
- Oxygen [cytosol]: symbol C00007
- NADP+ [cytosol]: symbol C00006
- NADPH [cytosol]: symbol C00005
- NADH [cytosol]: symbol C00004
- NAD+ [cytosol]: symbol C00003
- ATP [cytosol]: symbol C00002
- H2O [cytosol]: symbol C00001
- Methaneselenol [cytosol]: symbol C05703
- 6-Thioguanosine monophosphate [cytosol]: symbol C16619
- 6-Thioxanthine 5'-monophosphate [cytosol]: symbol C16618
- tRNA containing N1-methylguanine [cytosol]: symbol C04157
- R)(-)-Allantoin [cytosol]: symbol C02348
- 5-L-Glutamyl)-L-amino acid [cytosol]: symbol C03740
- 6-Mercaptopurine ribonucleoside triphosphate [cytosol]: symbol C16617
- beta-Alanine [cytosol]: symbol C00099
- 1,2-Diacyl-sn-glycerol [cytosol]: symbol C00641
- L-Lysyl-tRNA [cytosol]: symbol C01931
- Spermidine [cytosol]: symbol C00315
- Selenide [cytosol]: symbol C01528
- D-Proline [cytosol]: symbol C00763
- D-Glucose 6-phosphate [cytosol]: symbol C00092
- sn-Glycerol 3-phosphate [cytosol]: symbol C00093
- Tetradecanoyl-CoA [cytosol]: symbol C02593
- Protein serine [cytosol]: symbol C02189
- GDP-mannose [cytosol]: symbol C00096
- L-Cysteine [cytosol]: symbol C00097
- 3-(2'-Methylthio)ethylmalic acid [cytosol]: symbol C17212
- 1-Pyrroline [cytosol]: symbol C15668
- 2-(2'-Methylthio)ethylmalic acid [cytosol]: symbol C17210
- 2-Oxo-5-methylthiopentanoic acid [cytosol]: symbol C17211
- 5-L-Glutamyl-taurine [cytosol]: symbol C05844
- 2'-Deoxyinosine 5'-phosphate [cytosol]: symbol C06196
- 5-Amino-6-(1-D-ribitylamino)uracil [cytosol]: symbol C04732
- 2'-Deoxy-5-hydroxymethylcytidine-5'-triphosphate [cytosol]: symbol C11039
- Benzoyl acetyl-CoA [cytosol]: symbol C07118
- 3-Methylcrotonyl-CoA [cytosol]: symbol C03069
- N-Monomethyl-2-aminoethylphosphonate [cytosol]: symbol C05679
- CMP-N-trimethyl-2-aminoethylphosphonate [cytosol]: symbol C05674
- CMP-2-aminoethylphosphonate [cytosol]: symbol C05673
- 4Z,7Z,10Z,13Z,16Z,19Z)-Docosahexaenoic acid [cytosol]: symbol C06429
- beta-Aminopropionitrile [cytosol]: symbol C05670
- Diacylglycerol [cytosol]: symbol C00165
- Phenylpyruvate [cytosol]: symbol C00166
- L-Histidyl-tRNA(His) [cytosol]: symbol C02988
- 2-Oxo acid [cytosol]: symbol C00161
- Fatty acid [cytosol]: symbol C00162
- Propanoate [cytosol]: symbol C00163
- L-Aspartyl-tRNA(Asp) [cytosol]: symbol C02984
- 3',5'-Cyclic AMP [cytosol]: symbol C00575
- Hydroxypyruvate [cytosol]: symbol C00168
- L-Leucyl-tRNA [cytosol]: symbol C02047
- 1S,2R)-Naphthalene 1,2-oxide [cytosol]: symbol C14787
- 1R,2S)-Naphthalene 1,2-oxide [cytosol]: symbol C14786
- 4-Phospho-L-aspartate [cytosol]: symbol C03082
- R'C(R)S-S(R)CR' [cytosol]: symbol C02318
- Geranyl diphosphate [cytosol]: symbol C00341
- 2,5-Dichlorophenol [cytosol]: symbol C06602
- 6-Carboxyhexanoyl-CoA [cytosol]: symbol C01063
- D-Glucosamine [cytosol]: symbol C00329
- 5-Acetylamino-6-formylamino-3-methyluracil [cytosol]: symbol C16365
- Pantothenate [cytosol]: symbol C00864
- Ceramide 1-phosphate [cytosol]: symbol C02960
- 5-Acetylamino-6-amino-3-methyluracil [cytosol]: symbol C16366
- 1-Phosphatidyl-1D-myo-inositol 3-phosphate [cytosol]: symbol C04549
- 5-L-Glutamyl amino acid [cytosol]: symbol C03363
- Cys-Gly [cytosol]: symbol C01419
- R)-5-Diphosphomevalonate [cytosol]: symbol C01143
- Strictosidine aglycone [cytosol]: symbol C03309
- 1-Pyrroline-2-carboxylate [cytosol]: symbol C03564
- L-Asparaginyl-tRNA(Asn) [cytosol]: symbol C03402
- 2-Aminomalonate semialdehyde [cytosol]: symbol C11822
- Sulfur [cytosol]: symbol C00087
- Miraxanthin-V [cytosol]: symbol C08557
- Aldophosphamide [cytosol]: symbol C07645
- Phosphoramide mustard [cytosol]: symbol C07647
- N-Tetradecanoylglycylpeptide [cytosol]: symbol C03881
- 1-Alkyl-sn-glycero-3-phosphate [cytosol]: symbol C03968
- 3-Oxohexanoyl-CoA [cytosol]: symbol C05269
- 3-Oxodecanoyl-CoA [cytosol]: symbol C05265
- Peptide 2-[3-carboxy-3-(methylammonio)propyl]-L-histidine [cytosol]: symbol C04692
- 3-Oxooctanoyl-CoA [cytosol]: symbol C05267
- 3-Oxotetradecanoyl-CoA [cytosol]: symbol C05261
- 3-Oxododecanoyl-CoA [cytosol]: symbol C05263
- CDP-diacylglycerol [cytosol]: symbol C00269
- Dihydrobiopterin [cytosol]: symbol C00268
- Folate [cytosol]: symbol C00504
- Hypoxanthine [cytosol]: symbol C00262
- alpha-D-Glucose [cytosol]: symbol C00267
- 2,3-Dihydroxynaphthalene [cytosol]: symbol C16213
- Ethanol [cytosol]: symbol C00469
- 2-Deoxy-scyllo-inosamine [cytosol]: symbol C17580
- 3-Amino-2,3-dideoxy-scyllo-inosose [cytosol]: symbol C17581
- Chitin [cytosol]: symbol C00461
- dUTP [cytosol]: symbol C00460
- 2'-Deoxy-5-hydroxymethylcytidine-5'-diphosphate [cytosol]: symbol C11038
- L-Kynurenine [cytosol]: symbol C00328
- dGTP [cytosol]: symbol C00286
- Hydrogen sulfide [cytosol]: symbol C00283
- Thiosulfate [cytosol]: symbol C00320
- Azathioprine [cytosol]: symbol C06837
- Protein lysine [cytosol]: symbol C02188
- Apocytochrome c [cytosol]: symbol C02248
- Histone N6-methyl-L-lysine [cytosol]: symbol C03702
- 6-Thioinosine-5'-monophosphate [cytosol]: symbol C04646
- Dehydroascorbate [cytosol]: symbol C05422
- 4-Bromophenol [cytosol]: symbol C14453
- 1-Acylglycerophosphoinositol [cytosol]: symbol C03819
- 3-Methoxytyramine [cytosol]: symbol C05587
- D-Arabinose [cytosol]: symbol C00216
- Thymidine [cytosol]: symbol C00214
- Dihydrolipoate [cytosol]: symbol C02147
- Oxaloacetate [cytosol]: symbol C00036
- Glycine [cytosol]: symbol C00037
- GDP [cytosol]: symbol C00035
- Heme [cytosol]: symbol C00032
- Acetate [cytosol]: symbol C00033
- D-Glucose [cytosol]: symbol C00031
- Butanoyl-CoA [cytosol]: symbol C00136
- L-Histidine [cytosol]: symbol C00135
- Methanol [cytosol]: symbol C00132
- dATP [cytosol]: symbol C00131
- IMP [cytosol]: symbol C00130
- Dihydroceramide [cytosol]: symbol C12126
- 5,7,24(28)-Ergostatrienol [cytosol]: symbol C15778
- Glutathionylspermidine [cytosol]: symbol C05730
- Peptidylproline (omega=0) [cytosol]: symbol C03633
- 1-Acylglycerol [cytosol]: symbol C01885
- UDP-N-acetyl-D-glucosamine [cytosol]: symbol C00043
- Succinate [cytosol]: symbol C00042
- L-Alanine [cytosol]: symbol C00041
- Acyl-CoA [cytosol]: symbol C00040
- L-Lysine [cytosol]: symbol C00047
- RNA [cytosol]: symbol C00046
- Amino acid [cytosol]: symbol C00045
- GTP [cytosol]: symbol C00044
- O-D-Mannosylprotein [cytosol]: symbol C02863
- L-Aspartate [cytosol]: symbol C00049
- Glyoxylate [cytosol]: symbol C00048
- 2-(alpha-Hydroxyethyl)thiamine diphosphate [cytosol]: symbol C05125
- L-Seryl-tRNA(Sec) [cytosol]: symbol C06481
- 2S)-2-Isopropyl-3-oxosuccinate [cytosol]: symbol C04236
- 1-Acyl-sn-glycero-3-phosphocholine [cytosol]: symbol C04230
- Choline phosphate [cytosol]: symbol C00588
- 2'-Deoxyribonucleoside diphosphate [cytosol]: symbol C04232
- 2-Acyl-sn-glycero-3-phosphocholine [cytosol]: symbol C04233
- Pantetheine 4'-phosphate [cytosol]: symbol C01134
- 2-Oxo-4-hydroxy-5-aminovalerate [cytosol]: symbol C05941
- R)-5-Phosphomevalonate [cytosol]: symbol C01107
- Tetrangomycin [cytosol]: symbol C12396
- Tetrangulol [cytosol]: symbol C12397
- Betanin [cytosol]: symbol C08540
- Cinnavalininate [cytosol]: symbol C05640
- di-trans,poly-cis-Heptaprenyl diphosphate [cytosol]: symbol C17436
- di-trans,poly-cis-Octaprenyl diphosphate [cytosol]: symbol C17437
- di-trans,poly-cis-Hexaprenyl diphosphate [cytosol]: symbol C17434
- di-trans,poly-cis-Pentaprenyl diphosphate [cytosol]: symbol C17435
- 3-Dehydrosphinganine [cytosol]: symbol C02934
- 4-Imidazolone-5-propanoate [cytosol]: symbol C03680
- G(5')pppR-RNA [cytosol]: symbol C02031
- Gibberellin A19 [cytosol]: symbol C02034
- Glycylpeptide [cytosol]: symbol C02038
- Aminoacetaldehyde [cytosol]: symbol C06735
- Dihydrolipoyllysine-residue acetyltransferase] [cytosol]: symbol C16255
- Aldosterone [cytosol]: symbol C01780
- beta-D-Fructose 6-phosphate [cytosol]: symbol C05345
- Triacylglycerol [cytosol]: symbol C00422
- eIF5A-precursor]-lysine [cytosol]: symbol C07281
- eIF5A-precursor]-deoxyhypusine [cytosol]: symbol C07282
- Gibberellin A44 [cytosol]: symbol C12308
- 11-cis-Retinyl palmitate [cytosol]: symbol C03455
- R)-S-Lactoylglutathione [cytosol]: symbol C03451
- 2,3,6-Trihydroxypyridine [cytosol]: symbol C03458
- Iminoaspartate [cytosol]: symbol C05840
- L-Urobilinogen [cytosol]: symbol C05789
- N-Acetyl-alpha-D-glucosamine 1-phosphate [cytosol]: symbol C04501
- Pyropheophorbide a [cytosol]: symbol C18064
- 3-Oxopalmitoyl-CoA [cytosol]: symbol C05259
- S)-1-Pyrroline-5-carboxylate [cytosol]: symbol C03912
- 3-Cyano-L-alanine [cytosol]: symbol C02512
- C-132-Carboxypyropheophorbide a [cytosol]: symbol C18063
- Protein N6,N6-dimethyl-L-lysine [cytosol]: symbol C05545
- Protein N6-methyl-L-lysine [cytosol]: symbol C05544
- Protein N6,N6,N6-trimethyl-L-lysine [cytosol]: symbol C05546
- N1,N5,N10-Tricoumaroyl spermidine [cytosol]: symbol C18069
- tRNA(Asn) [cytosol]: symbol C01637
- tRNA(Arg) [cytosol]: symbol C01636
- tRNA(Ala) [cytosol]: symbol C01635
- R)-Lactate [cytosol]: symbol C00256
- Selenomethionyl-tRNA(Met) [cytosol]: symbol C05336
- Chenodeoxycholoyl-CoA [cytosol]: symbol C05337
- 3-Carbamoyl-2-phenylpropionic acid [cytosol]: symbol C16591
- 5-Phenyl-1,3-oxazinane-2,4-dione [cytosol]: symbol C16596
- Homocysteine [cytosol]: symbol C05330
- tRNA(Asp) [cytosol]: symbol C01638
- Thiamin monophosphate [cytosol]: symbol C01081
- alpha,alpha-Trehalose [cytosol]: symbol C01083
- 6Z,9Z,12Z,15Z,18Z)-3-Oxotetracosapenta-6,9,12,15,18-enoyl-CoA [cytosol]: symbol C16389
- OPC6-CoA [cytosol]: symbol C16331
- 4-Aminobutyraldehyde [cytosol]: symbol C00555
- L-Alanyl-tRNA [cytosol]: symbol C00886
- Dephospho-CoA [cytosol]: symbol C00882
- Hydrochloric acid [cytosol]: symbol C01327
- tRNA(Thr) [cytosol]: symbol C01651
- Tryptophan [cytosol]: symbol C00078
- L-Phenylalanine [cytosol]: symbol C00079
- Sterol [cytosol]: symbol C00370
- Ascorbate [cytosol]: symbol C00072
- L-Methionine [cytosol]: symbol C00073
- Aldehyde [cytosol]: symbol C00071
- Glutaminyl-tRNA [cytosol]: symbol C02282
- Phosphoenolpyruvate [cytosol]: symbol C00074
- UTP [cytosol]: symbol C00075
- Sulfite [cytosol]: symbol C00094
- 1-Methyl-4-nitroimidazole [cytosol]: symbol C16621
- 4,21-Dehydrogeissoschizine [cytosol]: symbol C03677
- tRNA containing N7-methylguanine [cytosol]: symbol C04160
- S)(+)-Allantoin [cytosol]: symbol C02350
- D-Fructose 6-phosphate [cytosol]: symbol C00085
- Acetaldehyde [cytosol]: symbol C00084
- Malonyl-CoA [cytosol]: symbol C00083
- L-Tyrosine [cytosol]: symbol C00082
- ITP [cytosol]: symbol C00081
- H+ [cytosol]: symbol C00080
- 6,7-Dimethyl-8-(1-D-ribityl)lumazine [cytosol]: symbol C04332
- Leukotriene A4 [cytosol]: symbol C00909
- 3alpha,7alpha-Dihydroxy-5beta-cholestanoyl-CoA [cytosol]: symbol C04644
- Glycerophosphodiester [cytosol]: symbol C03120
- sn-glycero-3-Phosphocholine [cytosol]: symbol C00670
- S)-3-Methyl-2-oxopentanoic acid [cytosol]: symbol C00671
- N-Acetyl-L-glutamate 5-semialdehyde [cytosol]: symbol C01250
- 4-(2-Aminophenyl)-2,4-dioxobutanoate [cytosol]: symbol C01252
- beta-Naphthol [cytosol]: symbol C11713
- alpha-Naphthol [cytosol]: symbol C11714
- Oxidized thiol-containing reductant [cytosol]: symbol C15496
- IDP [cytosol]: symbol C00104
- N-Trimethyl-2-aminoethylphosphonate [cytosol]: symbol C06459
- D-Glucose 1-phosphate [cytosol]: symbol C00103
- Propanoyl-CoA [cytosol]: symbol C00100
- Tetrahydrofolate [cytosol]: symbol C00101
- 3,4-Dihydroxy-2-butanone 4-phosphate [cytosol]: symbol C15556
- ROOH [cytosol]: symbol C15498
- 2-Oxobutanoate [cytosol]: symbol C00109
- 2-Acetolactate [cytosol]: symbol C00900
- Retinyl ester [cytosol]: symbol C02075
- Trypanothione disulfide [cytosol]: symbol C03170
- Uroporphyrinogen I [cytosol]: symbol C05766
- dAMP [cytosol]: symbol C00360
- 2,6-Dihydroxypseudooxynicotine [cytosol]: symbol C15986
- RNA(circular) [cytosol]: symbol C02073
- dGDP [cytosol]: symbol C00361
- 1,3,4,6-Tetrachloro-1,4-cyclohexadiene [cytosol]: symbol C06597
- 2-Carboxy-2,3-dihydro-5,6-dihydroxyindole [cytosol]: symbol C05604
- 1,2,4-Trichlorobenzene [cytosol]: symbol C06594
- L-Threonyl-tRNA(Thr) [cytosol]: symbol C02992
- 2,4,6-Trihydroxybenzophenone [cytosol]: symbol C06356
- 1-Alkyl-sn-glycerol [cytosol]: symbol C02773
- 3-(4-Hydroxyphenyl)pyruvate [cytosol]: symbol C01179
- 3-Oxo-OPC4-CoA [cytosol]: symbol C16338
- p-Benzoquinone [cytosol]: symbol C00472
- beta-D-Glucose 6-phosphate [cytosol]: symbol C01172
- 6-Iminocyclohexa-2,4-dienone [cytosol]: symbol C17500
- Retinol [cytosol]: symbol C00473
- Cytochrome c [cytosol]: symbol C00524
- 2-Aminoethylphosphonate [cytosol]: symbol C03557
- Thebaine [cytosol]: symbol C06173
- 3-Oxo-OPC6-CoA [cytosol]: symbol C16334
- OPC4-CoA [cytosol]: symbol C16335
- 2,2',6,6'-Tetranitro-4,4'-azoxytoluene [cytosol]: symbol C16413
- Portulacaxanthin II [cytosol]: symbol C08565
- 4-Bromophenol-2,3-epoxide [cytosol]: symbol C14845
- 1-Acyl-sn-glycerol 3-phosphate [cytosol]: symbol C00681
- Carbamate [cytosol]: symbol C01563
- 3-Oxo-OPC8-CoA [cytosol]: symbol C16330
- Histone-L-lysine [cytosol]: symbol C02415
- alpha,alpha'-Trehalose 6-phosphate [cytosol]: symbol C00689
- beta-D-Fructose 1,6-bisphosphate [cytosol]: symbol C05378
- Hexanoyl-CoA [cytosol]: symbol C05270
- L-Valyl-tRNA(Val) [cytosol]: symbol C02554
- S-Benzoate coenzyme A [cytosol]: symbol C00512
- 3'-Phosphoadenylylselenate [cytosol]: symbol C05696
- dCTP [cytosol]: symbol C00458
- dTTP [cytosol]: symbol C00459
- UMP [cytosol]: symbol C00105
- Acrolein [cytosol]: symbol C01471
- 3-Phosphatidyl-1'-(3'-O-L-lysyl)glycerol [cytosol]: symbol C04482
- 3-Carboxy-2-hydroxymuconate semialdehyde [cytosol]: symbol C04480
- Enzyme N6-(lipoyl)lysine [cytosol]: symbol C15972
- Dihydrolipoyllysine-residue (2-methylpropanoyl)transferase] [cytosol]: symbol C15975
- 3-Methyl-1-hydroxybutyl-ThPP [cytosol]: symbol C15974
- L-Dopachrome [cytosol]: symbol C01693
- 2-Methyl-1-hydroxypropyl-ThPP [cytosol]: symbol C15976
- Dihydrolipoyllysine-residue (2-methylpropanoyl)transferase] [cytosol]: symbol C15979
- 2-Methyl-1-hydroxybutyl-ThPP [cytosol]: symbol C15978
- Acetoacetyl-CoA [cytosol]: symbol C00332
- 4-Aminobutanoate [cytosol]: symbol C00334
- alpha-D-Hexose 6-phosphate [cytosol]: symbol C03735
- D-Mannose 1-phosphate [cytosol]: symbol C00636
- 2-Phospho-D-glycerate [cytosol]: symbol C00631
- 3-Hydroxyanthranilate [cytosol]: symbol C00632
- 2-Acyl-1-alkyl-sn-glycero-3-phosphate [cytosol]: symbol C05977
- 2-Acyl-sn-glycero-3-phosphoethanolamine [cytosol]: symbol C05973
- FADH2 [cytosol]: symbol C01352
- Carbonic acid [cytosol]: symbol C01353
- Deacetylipecoside [cytosol]: symbol C07307
- dADP [cytosol]: symbol C00206
- Nucleoside triphosphate [cytosol]: symbol C00201
- L-Glutamate [cytosol]: symbol C00025
- Acetyl-CoA [cytosol]: symbol C00024
- H2O2 [cytosol]: symbol C00027
- 2-Oxoglutarate [cytosol]: symbol C00026
- S-Adenosyl-L-homocysteine [cytosol]: symbol C00021
- AMP [cytosol]: symbol C00020
- Dehydrodolichol diphosphate [cytosol]: symbol C05859
- Pyruvate [cytosol]: symbol C00022
- 5,10-Methylenetetrahydrofolate [cytosol]: symbol C00143
- N-Acetyl-D-glucosamine [cytosol]: symbol C00140
- 3-Methyl-2-oxobutanoic acid [cytosol]: symbol C00141
- UDP-glucose [cytosol]: symbol C00029
- GMP [cytosol]: symbol C00144
- tRNA containing N2-methylguanine [cytosol]: symbol C04158
- NDP [cytosol]: symbol C00454
- 4Z,7Z,10Z,13Z,16Z)-Docosapentaenoyl-CoA [cytosol]: symbol C16173
- R-S-Cysteinylglycine [cytosol]: symbol C05729
- Phosphatidylserine [cytosol]: symbol C02737
- 1-Phosphatidyl-D-myo-inositol 4,5-bisphosphate [cytosol]: symbol C04637
- Formylisoglutamine [cytosol]: symbol C16674
- S-Substituted L-cysteine [cytosol]: symbol C05726
- XTP [cytosol]: symbol C00700
- O2.- [cytosol]: symbol C00704
- dCDP [cytosol]: symbol C00705
- 5-Hydroxyisourate [cytosol]: symbol C11821
- R-S-Glutathione [cytosol]: symbol C02320
- 5-L-Glutamyl)-peptide [cytosol]: symbol C03193
- alpha,beta-Dihydroxyethyl-TPP [cytosol]: symbol C13378
- 3-Methylbutanoyl-CoA [cytosol]: symbol C02939
- Succinyl-CoA [cytosol]: symbol C00091
- 5-Amino-6-(5'-phosphoribitylamino)uracil [cytosol]: symbol C04454
- Sphingosine [cytosol]: symbol C00319
- 6-Hydroxyhexan-6-olide [cytosol]: symbol C03241
- L-Phenylalanyl-tRNA(Phe) [cytosol]: symbol C03511
- L-Tryptophanyl-tRNA(Trp) [cytosol]: symbol C03512
- Phytoceramide [cytosol]: symbol C12145
- Phytosphingosine [cytosol]: symbol C12144
- C26-CoA [cytosol]: symbol C12146
- D-Fructose [cytosol]: symbol C00095
- 2-Hydroxy carboxylate [cytosol]: symbol C02929
- alpha-D-Hexose 1-phosphate [cytosol]: symbol C01171
- L-Cysteinyl-tRNA(Cys) [cytosol]: symbol C03125
- L-Isoleucyl-tRNA(Ile) [cytosol]: symbol C03127
- L-xylo-Hexulonolactone [cytosol]: symbol C03289
- Homomethionine [cytosol]: symbol C17213
- 5-Hydroxymethyldeoxycytidylate [cytosol]: symbol C03997
- Salicylate [cytosol]: symbol C00805
- Pyridine-2,3-dicarboxylate [cytosol]: symbol C03722
- Bromobenzene-3,4-oxide [cytosol]: symbol C14839
- R)-Mevalonate [cytosol]: symbol C00418
- Dihydrofolate [cytosol]: symbol C00415
- Phosphatidate [cytosol]: symbol C00416
- Myosin light chain [cytosol]: symbol C01003
- Fecosterol [cytosol]: symbol C04525
- Adipate semialdehyde [cytosol]: symbol C06102
- 6-Hydroxyhexanoic acid [cytosol]: symbol C06103
- 2-Methylacetoacetyl-CoA [cytosol]: symbol C03344
- Dolichyl phosphate D-mannose [cytosol]: symbol C03862
- tRNA(Glu) [cytosol]: symbol C01641
- 5,6-Dihydroxyindole [cytosol]: symbol C05578
- 2,3-Dihydroxy-3-methylbutanoate [cytosol]: symbol C04039
- 4-Oxoglutaramate [cytosol]: symbol C05572
- Hercynine [cytosol]: symbol C05575
- tRNA(Gly) [cytosol]: symbol C01642
- tRNA(His) [cytosol]: symbol C01643
- tRNA(Gln) [cytosol]: symbol C01640
- Guanine [cytosol]: symbol C00242
- tRNA(Lys) [cytosol]: symbol C01646
- 4-Bromocatechol [cytosol]: symbol C14843
- tRNA(Ile) [cytosol]: symbol C01644
- tRNA(Leu) [cytosol]: symbol C01645
- Hexadecanoic acid [cytosol]: symbol C00249
- 2-Acylglycerol [cytosol]: symbol C02112
- tRNA(Phe) [cytosol]: symbol C01648
- trans,trans,cis-Geranylgeranyl diphosphate [cytosol]: symbol C11356
- 7-O-Acetylsalutaridinol [cytosol]: symbol C05322
- D-Tagatose 6-phosphate [cytosol]: symbol C01097
- Sorbitol 6-phosphate [cytosol]: symbol C01096
- D-Fructose 1-phosphate [cytosol]: symbol C01094
- 8-Amino-7-oxononanoate [cytosol]: symbol C01092
- Alcohol [cytosol]: symbol C00069
- Octanoyl-CoA [cytosol]: symbol C01944
- Thioredoxin [cytosol]: symbol C00342
- Thioredoxin disulfide [cytosol]: symbol C00343
- Phosphatidylglycerol [cytosol]: symbol C00344
- 6-Phospho-D-gluconate [cytosol]: symbol C00345
- Ethanolamine phosphate [cytosol]: symbol C00346
- Carboxylate [cytosol]: symbol C00060
- Demethylisoalangiside [cytosol]: symbol C11814
- Se-Methylselenocysteine [cytosol]: symbol C05689
- L-Serine [cytosol]: symbol C00065
- L-Glutamine [cytosol]: symbol C00064
- Formaldehyde [cytosol]: symbol C00067
- tRNA [cytosol]: symbol C00066
- 3-Aminopropanal [cytosol]: symbol C05665
- tRNA(Sec) [cytosol]: symbol C16636
- 1D-1-Guanidino-1-deoxy-3-dehydro-scyllo-inositol [cytosol]: symbol C04673
- Aldosterone hemiacetal [cytosol]: symbol C18039
- Sphingosyl-phosphocholine [cytosol]: symbol C03640
- L-2-Aminoadipate 6-semialdehyde [cytosol]: symbol C04076
- Sulfuric monoester [cytosol]: symbol C16738
- Thiol-containing reductant [cytosol]: symbol C16736
- 1,3-Diaminopropane [cytosol]: symbol C00986
- L-Prolyl-tRNA(Pro) [cytosol]: symbol C02702
- alpha-D-Glucose 6-phosphate [cytosol]: symbol C00668
- Leukotriene C4 [cytosol]: symbol C02166
- L-Arginyl-tRNA(Arg) [cytosol]: symbol C02163
- Isophenoxazine [cytosol]: symbol C02161
- Choline [cytosol]: symbol C00114
- D-Ribose 5-phosphate [cytosol]: symbol C00117
- Glycerol [cytosol]: symbol C00116
- Glycerone phosphate [cytosol]: symbol C00111
- Dolichyl phosphate [cytosol]: symbol C00110
- 6-Mercaptopurine [cytosol]: symbol C02380
- CDP [cytosol]: symbol C00112
- 2-Aminobut-2-enoate [cytosol]: symbol C17234
- 5-Phospho-alpha-D-ribose 1-diphosphate [cytosol]: symbol C00119
- D-Glyceraldehyde 3-phosphate [cytosol]: symbol C00118
- 1,6,6-Trimethyl-2,7-dioxabicyclo[3.2.2]nonan-3-one [cytosol]: symbol C04718
- 5'-Deoxyadenosine [cytosol]: symbol C05198
- dUDP [cytosol]: symbol C01346
- Taurine [cytosol]: symbol C00245
- 6-Hydroxyprotopine [cytosol]: symbol C05190
- tRNA(Met) [cytosol]: symbol C01647
- Glycyl-tRNA(Gly) [cytosol]: symbol C02412
- dIDP [cytosol]: symbol C01344
- 1-(4-Hydroxyphenyl)-1-decene-3,5-dione [cytosol]: symbol C17744
- 1-(3,4-Dihydroxyphenyl)-1-decene-3,5-dione [cytosol]: symbol C17745
- 1-Dehydro-[6]-gingerdione [cytosol]: symbol C17746
- Dimethylallyl diphosphate [cytosol]: symbol C00235
- Peptidylproline (omega=180) [cytosol]: symbol C03798
- 2-Hydroxymuconate semialdehyde [cytosol]: symbol C00682
- L-Threonine [cytosol]: symbol C00188
- Ethanolamine [cytosol]: symbol C00189
- S)-Lactate [cytosol]: symbol C00186
- Cholesterol [cytosol]: symbol C00187
- Glycerone [cytosol]: symbol C00184
- L-Valine [cytosol]: symbol C00183
- D-Mannose [cytosol]: symbol C00159
- tRNA(Pro) [cytosol]: symbol C01649
- L-Tyrosyl-tRNA(Tyr) [cytosol]: symbol C02839
- Isophosphamide mustard [cytosol]: symbol C16559
- Homocystine [cytosol]: symbol C01817
- Protein tyrosine phosphate [cytosol]: symbol C01167
- L-Seryl-tRNA(Ser) [cytosol]: symbol C02553
- L-Glutamate 5-semialdehyde [cytosol]: symbol C01165
- Phosphatidylinositol-3,4,5-trisphosphate [cytosol]: symbol C05981
- S-(2-Hydroxyacyl)glutathione [cytosol]: symbol C03899
- Benzo[a]pyrene-9,10-oxide [cytosol]: symbol C14849
- Monodehydroascorbate [cytosol]: symbol C01041
- 2-Amino-3-carboxymuconate semialdehyde [cytosol]: symbol C04409
- Cardiolipin [cytosol]: symbol C05980
- Propionyladenylate [cytosol]: symbol C05983
- 4,5-Dihydro-5,5-dimethyl-4-(3-oxobutyl)furan-2(3H)-one [cytosol]: symbol C06066
- Decanoyl-CoA [cytosol]: symbol C05274
- Nalpha-Acetylpeptide [cytosol]: symbol C03011
- 7-Methyl-3-oxo-6-octenoyl-CoA [cytosol]: symbol C16466
- 2E)-5-Methylhexa-2,4-dienoyl-CoA [cytosol]: symbol C16468
- 3-Hydroxy-5-methylhex-4-enoyl-CoA [cytosol]: symbol C16469
- alpha-D-Ribose 1-phosphate [cytosol]: symbol C00620
- 1D-1-Guanidino-3-amino-1,3-dideoxy-scyllo-inositol [cytosol]: symbol C01298
- Sedoheptulose 1,7-bisphosphate [cytosol]: symbol C00447
- L-Glutamyl-tRNA(Glu) [cytosol]: symbol C02987
- L-Aspartate 4-semialdehyde [cytosol]: symbol C00441
- 7-Isojasmonic acid CoA [cytosol]: symbol C16339
- Sphinganine [cytosol]: symbol C00836
- Deoxyuridine [cytosol]: symbol C00526
- 1-Pyrroline-4-hydroxy-2-carboxylate [cytosol]: symbol C04282
- R)-Pantoate [cytosol]: symbol C00522
- trans,trans-Farnesyl diphosphate [cytosol]: symbol C00448
- Queuine [cytosol]: symbol C01449
- 3-(2-Hydroxyphenyl)propanoate [cytosol]: symbol C01198
- Selenomethionine [cytosol]: symbol C05335
- Deacetylisoipecoside [cytosol]: symbol C07304
- 1-Phosphatidyl-D-myo-inositol [cytosol]: symbol C01194
- Thiamin diphosphate [cytosol]: symbol C00068
- N-Dimethyl-2-aminoethylphosphonate [cytosol]: symbol C05680
- N-Acetyl-L-glutamate 5-phosphate [cytosol]: symbol C04133
- Ribonucleoside diphosphate [cytosol]: symbol C03723
- Adenylylselenate [cytosol]: symbol C05686
- 1-Acyl-sn-glycero-3-phosphoserine [cytosol]: symbol C18125
- Dolichyl diphosphate [cytosol]: symbol C00621
- 1-Acyl-sn-glycero-3-phosphoglycerol [cytosol]: symbol C18126
- Histone N6-acetyl-L-lysine [cytosol]: symbol C01997
- N-Acetyl-L-glutamate [cytosol]: symbol C00624

This is Pitkanen2014 - Metabolic reconstruction of Encephalitozoon cuniculi using CoReCo (BioModels MODEL1302010030).

Organism: Encephalitozoon cuniculi
Publication: doi:10.1371/journal.pcbi.1003465
Annotated as: GO:0044237

Pitkanen2014 - Metabolic reconstruction of Encephalitozoon cuniculi using CoReCo
This model was reconstructed with the CoReCo method (Comparative ReConstruction of genome-scale metabolic networks) from protein sequence and phylogeny data.
This model is described in the article:
Comparative Genome-Scale Reconstruction of Gapless Metabolic Networks for Present and Ancestral Species
Esa Pitkänen, Paula Jouhten, Jian Hou, Muhammad Fahad Syed, Peter Blomberg, Jana Kludas, Merja Oja, Liisa Holm, Merja Penttilä, Juho Rousu, Mikko Arvas
PLoS Comput Biol. 2014 Feb 6;10(2):e1003465
Abstract:
We introduce a novel computational approach, CoReCo, for comparative metabolic reconstruction and provide genome-scale metabolic network models for 49 important fungal species. Leveraging on the exponential growth in sequenced genome availability, our method reconstructs genome-scale gapless metabolic networks simultaneously for a large number of species by integrating sequence data in a probabilistic framework. High reconstruction accuracy is demonstrated by comparisons to the well-curated Saccharomyces cerevisiae consensus model and large-scale knock-out experiments. Our comparative approach is particularly useful in scenarios where the quality of available sequence data is lacking, and when reconstructing evolutionary distant species. Moreover, the reconstructed networks are fully carbon mapped, allowing their use in 13C flux analysis. We demonstrate the functionality and usability of the reconstructed fungal models with computational steady-state biomass production experiment, as these fungi include some of the most important production organisms in industrial biotechnology. In contrast to many existing reconstruction techniques, only minimal manual effort is required before the reconstructed models are usable in flux balance experiments. CoReCo is available at http://esaskar.github.io/CoReCo/. (part 1 of 5)